lead acetate (part 8 of 8)
Rattus norvegicus, Comparative Toxicogenomics Database, MeSH C008261

- Proanthocyanidins inhibits the reaction [lead acetate results in increased positive regulation of p38MAPK cascade], in Brain (PMID 25088297)
- [sodium arsenite co-treated with Cadmium Chloride co-treated with lead acetate] results in increased positive regulation of p38MAPK cascade, in Astrocytes, Cell Line, Tumor (PMID 26396915)
- lead acetate results in decreased positive regulation of phospholipase C activity, in Osteoblasts, Cells, Cultured (PMID 21712424)
- lead acetate results in increased positive regulation of phosphoprotein phosphatase activity, in Hippocampus (PMID 21195594)
- lead acetate results in decreased positive regulation of protein kinase B signaling, in Hippocampus (PMID 22811615)
- lead acetate results in increased positive regulation of P-type sodium:potassium-exchanging transporter activity, in Heart (PMID 21494558)
- [Cadmium Chloride co-treated with lead acetate co-treated with manganese chloride] results in increased positive regulation of reactive oxygen species biosynthetic process, in Liver (PMID 27599793)
- Cholecalciferol inhibits the reaction [lead acetate results in increased positive regulation of reactive oxygen species biosynthetic process], in Testis (PMID 34051273)
- gossypin inhibits the reaction [lead acetate results in increased positive regulation of reactive oxygen species biosynthetic process], in Brain (PMID 19647414)
- lead acetate results in increased positive regulation of reactive oxygen species biosynthetic process, in Brain (PMID 19647414, 25088297)
- lead acetate results in increased positive regulation of reactive oxygen species biosynthetic process, in Blood (PMID 24970117)
- lead acetate results in increased positive regulation of reactive oxygen species biosynthetic process, in Tissues (PMID 24970117)
- lead acetate results in increased positive regulation of reactive oxygen species biosynthetic process, in Hippocampus (PMID 23086308)
- lead acetate results in increased positive regulation of reactive oxygen species biosynthetic process, in Testis (PMID 34051273)
- lead acetate results in increased positive regulation of reactive oxygen species biosynthetic process, in Serum (PMID 27599793)
- Proanthocyanidins inhibits the reaction [lead acetate results in increased positive regulation of reactive oxygen species biosynthetic process], in Brain (PMID 25088297)
- lead acetate results in increased positive regulation of regulatory T cell differentiation, in Thymus Gland (PMID 23058909)
- lead acetate results in increased positive regulation of regulatory T cell differentiation, in Spleen (PMID 23058909)
- lead acetate results in increased positive regulation of regulatory T cell differentiation, in Lymph Nodes (PMID 23058909)
- lead acetate results in decreased positive regulation of superoxide dismutase activity, in Blood (PMID 24222729, 24970117)
- lead acetate results in decreased positive regulation of superoxide dismutase activity, in Tissues (PMID 24970117)
- lead acetate results in decreased positive regulation of superoxide dismutase activity, in Hippocampus (PMID 23086308)
- lead acetate results in decreased positive regulation of synapse assembly, in CA1 Region, Hippocampal, Pyramidal Cells (PMID 24999626)
- lead acetate results in decreased positive regulation of synapse assembly, in Hippocampus, Neurons, Cells, Cultured (PMID 24999626)
- Enalapril inhibits the reaction [lead acetate results in increased positive regulation of systemic arterial blood pressure], in Cardiovascular System (PMID 21494558)
- lead acetate results in increased positive regulation of systemic arterial blood pressure, in Cardiovascular System (PMID 21494558)
- Losartan inhibits the reaction [lead acetate results in increased positive regulation of systemic arterial blood pressure], in Cardiovascular System (PMID 21494558)
- lead acetate results in decreased positive regulation of testosterone secretion, in Testis (PMID 25981801)
- [sodium arsenite co-treated with Cadmium Chloride co-treated with lead acetate] results in increased positive regulation of tight junction disassembly, in Liver, Epithelial Cells, Cell Line (PMID 39722890)
- lead acetate results in decreased positive regulation of TOR signaling, in Hippocampus (PMID 22811615)
- lead acetate promotes the reaction [Norepinephrine results in increased positive regulation of vasoconstriction], in Mesenteric Arteries (PMID 23760256)
- [Nitric Oxide deficiency co-treated with lead acetate] promotes the reaction [Acetylcholine results in increased positive regulation of vasoconstriction], in Mesenteric Arteries (PMID 23760256)
- lead acetate results in decreased postsynaptic density, in CA1 Region, Hippocampal (PMID 30121340)
- [lead acetate results in increased abundance of Lead] which results in increased protein import into nucleus, in PC12 Cells (PMID 33080273)
- [[lead acetate results in increased abundance of Lead] which results in increased protein import into nucleus] which results in increased import of HDAC4 protein, in PC12 Cells (PMID 33080273)
- PPP1R12A protein affects the reaction [[[lead acetate results in increased abundance of Lead] which results in increased protein import into nucleus] which results in increased import of HDAC4 protein], in PC12 Cells (PMID 33080273)
- [lead acetate results in increased abundance of Lead] promotes the reaction [bafilomycin A1 results in increased protein lipidation], in Myocytes, Cardiac, Cell Line (PMID 33242459)
- [lead acetate results in increased abundance of Lead] which results in increased protein lipidation, in Myocytes, Cardiac, Cell Line (PMID 33242459)
- 3-methyladenine inhibits the reaction [lead acetate results in increased protein lipidation involved in autophagosome assembly], in Hippocampus, Astrocytes, Cells, Cultured (PMID 32879255)
- Chloroquine promotes the reaction [lead acetate results in increased protein lipidation involved in autophagosome assembly], in Hippocampus, Astrocytes, Cells, Cultured (PMID 32879255)
- lead acetate results in increased protein lipidation involved in autophagosome assembly, in Hippocampus, Astrocytes, Cells, Cultured (PMID 32879255)
- lead acetate results in increased protein lipidation involved in autophagosome assembly, in Hippocampus (PMID 32879255)
- Ascorbic Acid inhibits the reaction [[lead acetate results in increased abundance of Lead] which results in increased protein oxidation], in Cerebellum, Synaptosomes (PMID 32407874)
- ferulic acid inhibits the reaction [lead acetate results in increased protein oxidation], in Hippocampus (PMID 25322819)
- ferulic acid inhibits the reaction [lead acetate results in increased protein oxidation], in Corpus Striatum (PMID 25322819)
- ferulic acid inhibits the reaction [lead acetate results in increased protein oxidation], in Cerebellum (PMID 25322819)
- [lead acetate results in increased abundance of Lead] which results in increased protein oxidation, in Cerebellum, Synaptosomes (PMID 32407874)
- lead acetate results in increased protein oxidation, in Hippocampus (PMID 25322819)
- lead acetate results in increased protein oxidation, in Cerebellum (PMID 25322819)
- lead acetate results in increased protein oxidation, in Corpus Striatum (PMID 25322819)
- lead acetate results in increased protein oxidation, in Liver (PMID 30251767)
- Plant Oils inhibits the reaction [lead acetate results in increased protein oxidation], in Liver (PMID 30251767)
- lead acetate results in decreased pyruvate kinase activity, in Brain (PMID 30980912)
- Ascorbic Acid inhibits the reaction [[[lead acetate results in increased abundance of Lead] which affects reactive nitrogen species metabolic process] which results in increased abundance of Reactive Nitrogen Species], in Cerebellum, Synaptosomes (PMID 32407874)
- [lead acetate results in increased abundance of Lead] which affects reactive nitrogen species metabolic process, in Cerebellum, Synaptosomes (PMID 32407874)
- [[lead acetate results in increased abundance of Lead] which affects reactive nitrogen species metabolic process] which results in increased abundance of Reactive Nitrogen Species, in Cerebellum, Synaptosomes (PMID 32407874)
- 2-tert-butylhydroquinone inhibits the reaction [[lead acetate results in increased abundance of Lead] which results in increased reactive oxygen species biosynthetic process], in Cerebral Cortex, Microglia, Cells, Cultured, Intracellular Space (PMID 30476502)
- Ascorbic Acid inhibits the reaction [lead acetate results in increased reactive oxygen species biosynthetic process], in Kidney (PMID 22728154)
- Ascorbic Acid inhibits the reaction [lead acetate results in increased reactive oxygen species biosynthetic process], in Kidney Cortex, Mesangial Cells, Cells, Cultured (PMID 22728154)
- ferulic acid inhibits the reaction [lead acetate results in increased reactive oxygen species biosynthetic process], in Cerebellum (PMID 25322819)
- ferulic acid inhibits the reaction [lead acetate results in increased reactive oxygen species biosynthetic process], in Hippocampus (PMID 25322819)
- ferulic acid inhibits the reaction [lead acetate results in increased reactive oxygen species biosynthetic process], in Corpus Striatum (PMID 25322819)
- Genistein inhibits the reaction [lead acetate results in increased reactive oxygen species biosynthetic process], in PC12 Cells (PMID 26797587)
- [lead acetate results in increased abundance of Lead] which results in increased reactive oxygen species biosynthetic process, in Hippocampus, Neurons (PMID 30905827)
- [lead acetate results in increased abundance of Lead] which results in increased reactive oxygen species biosynthetic process, in Cerebral Cortex, Microglia, Cells, Cultured, Intracellular Space (PMID 30476502)
- lead acetate results in increased reactive oxygen species biosynthetic process, in PC12 Cells (PMID 26797587)
- lead acetate results in increased reactive oxygen species biosynthetic process, in Kidney Cortex, Mesangial Cells, Cells, Cultured (PMID 22728154)
- lead acetate results in increased reactive oxygen species biosynthetic process, in Cerebellum (PMID 25322819)
- lead acetate results in increased reactive oxygen species biosynthetic process, in Hippocampus (PMID 25322819)
- lead acetate results in increased reactive oxygen species biosynthetic process, in Corpus Striatum (PMID 25322819)
- NFE2L2 protein affects the reaction [[lead acetate results in increased abundance of Lead] which results in increased reactive oxygen species biosynthetic process], in Cerebral Cortex, Microglia, Cells, Cultured, Intracellular Space (PMID 30476502)
- Quercetin inhibits the reaction [lead acetate results in increased reactive oxygen species biosynthetic process], in Kidney (PMID 22728154)
- Quercetin inhibits the reaction [lead acetate results in increased reactive oxygen species biosynthetic process], in Kidney Cortex, Mesangial Cells, Cells, Cultured (PMID 22728154)
- Ascorbic Acid inhibits the reaction [[[lead acetate results in increased abundance of Lead] which affects reactive oxygen species metabolic process] which results in increased abundance of Reactive Oxygen Species], in Cerebellum, Synaptosomes (PMID 32407874)
- Ascorbic Acid inhibits the reaction [lead acetate results in increased reactive oxygen species metabolic process], in Hematopoietic Stem Cells (PMID 25800560)
- Deferoxamine inhibits the reaction [[[lead acetate results in increased abundance of Lead] which results in increased reactive oxygen species metabolic process] which results in increased abundance of Reactive Oxygen Species], in Cochlea, Spiral Ganglion, Neurons, Cells, Cultured (PMID 39276841)
- ferrostatin-1 inhibits the reaction [[[lead acetate results in increased abundance of Lead] which results in increased reactive oxygen species metabolic process] which results in increased abundance of Reactive Oxygen Species], in Cochlea, Spiral Ganglion, Neurons, Cells, Cultured (PMID 39276841)
- [lead acetate results in increased abundance of Lead] which affects reactive oxygen species metabolic process, in Cerebellum, Synaptosomes (PMID 32407874)
- [lead acetate results in increased abundance of Lead] which affects reactive oxygen species metabolic process, in Choroid Plexus, Epithelial Cells, Cell Line, Transformed (PMID 36642386)
- [[lead acetate results in increased abundance of Lead] which affects reactive oxygen species metabolic process] which results in increased abundance of Reactive Oxygen Species, in Cerebellum, Synaptosomes (PMID 32407874)
- [[lead acetate results in increased abundance of Lead] which affects reactive oxygen species metabolic process] which results in increased abundance of Reactive Oxygen Species, in Choroid Plexus, Epithelial Cells, Cell Line, Transformed (PMID 36642386)
- [lead acetate results in increased abundance of Lead] which results in increased reactive oxygen species metabolic process, in Cochlea, Spiral Ganglion, Neurons, Cells, Cultured (PMID 39276841)
- [[lead acetate results in increased abundance of Lead] which results in increased reactive oxygen species metabolic process] which results in increased abundance of Reactive Oxygen Species, in Cochlea, Spiral Ganglion, Neurons, Cells, Cultured (PMID 39276841)
- lead acetate results in increased reactive oxygen species metabolic process, in Hematopoietic Stem Cells (PMID 25800560)
- lead acetate affects regulation of blood pressure (PMID 32791093)
- lead acetate results in decreased regulation of bone mineralization, in Bone Matrix (PMID 27915097)
- [lead acetate results in decreased regulation of bone mineralization] which results in increased abundance of Carbonates, in Bone Matrix (PMID 27915097)
- lead acetate results in decreased regulation of bone remodeling, in Bone Matrix (PMID 27915097)
- lead acetate results in decreased regulation of bone trabecula formation, in Bone Matrix (PMID 27915097)
- lead acetate affects regulation of glutathione peroxidase activity, in Plasma (PMID 30251767)
- Plant Oils inhibits the reaction [lead acetate affects regulation of glutathione peroxidase activity], in Plasma (PMID 30251767)
- Ascorbic Acid inhibits the reaction [[lead acetate results in increased abundance of Lead] which affects regulation of mitochondrial membrane potential], in Cerebellum, Mitochondria (PMID 32407874)
- lead acetate affects regulation of mitochondrial membrane potential, in Hematopoietic Stem Cells, Mitochondria (PMID 25800560)
- [lead acetate results in increased abundance of Lead] which affects regulation of mitochondrial membrane potential, in Cerebellum, Mitochondria (PMID 32407874)
- lead acetate affects regulation of superoxide dismutase activity, in Plasma (PMID 30251767)
- Plant Oils inhibits the reaction [lead acetate affects regulation of superoxide dismutase activity], in Plasma (PMID 30251767)
- lead acetate results in decreased regulation of synapse organization, in Hippocampus (PMID 24806610)
- lead acetate results in increased regulation of systemic arterial blood pressure by circulatory renin-angiotensin, in Cardiovascular System (PMID 21494558)
- [lead acetate results in increased abundance of Lead] which results in decreased response to environmental enrichment (PMID 35398025)
- lead acetate results in increased response to inorganic substance, in Thyroid Gland (PMID 34553816)
- [lead acetate results in increased response to inorganic substance] which results in increased susceptibility to Zinc Oxide, in Thyroid Gland (PMID 34553816)
- [Zinc Oxide results in increased response to inorganic substance] which results in increased susceptibility to lead acetate, in Thyroid Gland (PMID 34553816)
- [lead acetate results in increased abundance of Lead] which results in increased ribosome disassembly, in Hippocampus, Neurons (PMID 30905827)
- lead acetate results in decreased righting reflex (PMID 30510688)
- Atropine inhibits the reaction [lead acetate inhibits the reaction [Acetylcholine results in increased smooth muscle contraction]], in Urinary Bladder, Muscle, Smooth (PMID 35498220)
- lead acetate inhibits the reaction [Acetylcholine results in increased smooth muscle contraction], in Urinary Bladder, Muscle, Smooth (PMID 35498220)
- lead acetate inhibits the reaction [Adenosine inhibits the reaction [Acetylcholine results in increased smooth muscle contraction]], in Urinary Bladder, Muscle, Smooth (PMID 35498220)
- lead acetate inhibits the reaction [Adenosine Triphosphate results in increased smooth muscle contraction], in Urinary Bladder, Muscle, Smooth (PMID 35498220)
- lead acetate inhibits the reaction [Isoproterenol inhibits the reaction [Acetylcholine results in increased smooth muscle contraction]], in Urinary Bladder, Muscle, Smooth (PMID 35498220)
- Tetraethylammonium promotes the reaction [lead acetate inhibits the reaction [Acetylcholine results in increased smooth muscle contraction]], in Urinary Bladder, Muscle, Smooth (PMID 35498220)
- Cholecalciferol inhibits the reaction [lead acetate results in decreased spermatogenesis], in Testis (PMID 34051273)
- lead acetate promotes the reaction [sodium arsenite results in decreased spermatogenesis], in Testis (PMID 30510688)
- lead acetate results in decreased spermatogenesis, in Testis (PMID 30510688, 34051273)
- lead acetate results in decreased spermatogenesis, in Semen (PMID 31054310)
- lead acetate results in decreased spermatogenesis, in Epididymis, Spermatozoa (PMID 36807407)
- naringenin inhibits the reaction [lead acetate results in decreased spermatogenesis], in Epididymis, Spermatozoa (PMID 36807407)
- sodium arsenite promotes the reaction [lead acetate results in decreased spermatogenesis], in Testis (PMID 30510688)
- lead acetate promotes the reaction [sodium arsenite results in decreased sperm motility], in Testis (PMID 30510688)
- lead acetate results in decreased sperm motility, in Testis (PMID 30510688)
- lead acetate results in decreased sperm motility, in Epididymis, Spermatozoa (PMID 36807407)
- naringenin affects the reaction [lead acetate results in decreased sperm motility], in Epididymis, Spermatozoa (PMID 36807407)
- naringenin inhibits the reaction [lead acetate results in decreased sperm motility], in Epididymis, Spermatozoa (PMID 36807407)
- sodium arsenite promotes the reaction [lead acetate results in decreased sperm motility], in Testis (PMID 30510688)
- lead acetate promotes the reaction [sodium arsenite results in increased superoxide anion generation], in Testis (PMID 30510688)
- lead acetate promotes the reaction [sodium arsenite results in increased superoxide anion generation], in Epididymis (PMID 30510688)
- [lead acetate results in increased abundance of Lead] which affects superoxide anion generation, in Brain (PMID 35398025)
- [[lead acetate results in increased abundance of Lead] which affects superoxide anion generation] which results in increased abundance of Superoxides, in Brain (PMID 35398025)
- lead acetate results in increased superoxide anion generation, in Hematopoietic Stem Cells, Mitochondria (PMID 25800560)
- lead acetate results in increased superoxide anion generation, in Testis (PMID 30510688)
- lead acetate results in increased superoxide anion generation, in Epididymis (PMID 30510688)
- sodium arsenite promotes the reaction [lead acetate results in increased superoxide anion generation], in Testis (PMID 30510688)
- sodium arsenite promotes the reaction [lead acetate results in increased superoxide anion generation], in Epididymis (PMID 30510688)
- Biological Factors inhibits the reaction [lead acetate results in decreased superoxide dismutase activity], in Cerebellum (PMID 30703413)
- Biological Factors inhibits the reaction [lead acetate results in decreased superoxide dismutase activity], in Cerebrum (PMID 30703413)
- coenzyme Q10 inhibits the reaction [lead acetate results in decreased superoxide dismutase activity], in Kidney (PMID 32116774)
- ferulic acid inhibits the reaction [lead acetate results in decreased superoxide dismutase activity], in Cerebellum (PMID 25322819)
- ferulic acid inhibits the reaction [lead acetate results in decreased superoxide dismutase activity], in Hippocampus (PMID 25322819)
- ferulic acid promotes the reaction [lead acetate results in decreased superoxide dismutase activity], in Corpus Striatum (PMID 25322819)
- [lead acetate co-treated with Cadmium Chloride] results in decreased superoxide dismutase activity, in Liver (PMID 24184865)
- [lead acetate co-treated with Cadmium Chloride] results in decreased superoxide dismutase activity, in Kidney (PMID 24184865)
- lead acetate promotes the reaction [sodium arsenite results in decreased superoxide dismutase activity], in Testis (PMID 30510688)
- lead acetate promotes the reaction [sodium arsenite results in decreased superoxide dismutase activity], in Epididymis (PMID 30510688)
- lead acetate results in decreased superoxide dismutase activity, in Hematopoietic Stem Cells, Mitochondria (PMID 25800560)
- lead acetate results in decreased superoxide dismutase activity, in Cerebellum (PMID 25322819, 30703413)
- lead acetate results in decreased superoxide dismutase activity, in Hippocampus (PMID 25322819)
- lead acetate results in decreased superoxide dismutase activity, in Corpus Striatum (PMID 25322819)
- lead acetate results in decreased superoxide dismutase activity, in Cerebrum (PMID 30703413)
- lead acetate results in decreased superoxide dismutase activity, in Testis (PMID 30510688, 37471654)
- lead acetate results in decreased superoxide dismutase activity, in Epididymis (PMID 30510688)
- lead acetate results in decreased superoxide dismutase activity, in Kidney (PMID 32116774)
- [lead acetate results in increased abundance of Lead] which results in decreased superoxide dismutase activity, in Brain (PMID 35398025)
- [lead acetate results in increased abundance of Lead] which results in decreased superoxide dismutase activity, in Serum (PMID 35752206)
- Plant Preparations inhibits the reaction [lead acetate results in decreased superoxide dismutase activity], in Cerebrum (PMID 30703413)
- Plant Preparations inhibits the reaction [lead acetate results in decreased superoxide dismutase activity], in Cerebellum (PMID 30703413)
- Silybin inhibits the reaction [[lead acetate results in increased abundance of Lead] which results in decreased superoxide dismutase activity], in Serum (PMID 35752206)
- sinapinic acid inhibits the reaction [lead acetate results in decreased superoxide dismutase activity], in Testis (PMID 37471654)
- sodium arsenite promotes the reaction [lead acetate results in decreased superoxide dismutase activity], in Testis (PMID 30510688)
- sodium arsenite promotes the reaction [lead acetate results in decreased superoxide dismutase activity], in Epididymis (PMID 30510688)
- lead acetate results in decreased synaptic vesicle, in CA1 Region, Hippocampal (PMID 30121340)
- lead acetate affects testosterone biosynthetic process, in Serum (PMID 36807407)
- [lead acetate co-treated with sodium arsenite] results in decreased testosterone biosynthetic process, in Serum (PMID 30510688)
- lead acetate results in decreased testosterone biosynthetic process, in Serum (PMID 30510688)
- naringenin inhibits the reaction [lead acetate affects testosterone biosynthetic process], in Serum (PMID 36807407)
- ferrostatin-1 inhibits the reaction [[lead acetate results in increased abundance of Lead] which results in increased transport across blood-cerebrospinal fluid barrier], in Choroid Plexus, Epithelial Cells, Cell Line, Transformed (PMID 36642386)
- [lead acetate results in increased abundance of Lead] which results in increased transport across blood-cerebrospinal fluid barrier, in Choroid Plexus, Epithelial Cells, Cell Line, Transformed (PMID 36642386)
- lead acetate results in decreased triglyceride homeostasis, in Plasma (PMID 30251767)
- [lead acetate results in decreased triglyceride homeostasis] which results in increased abundance of Triglycerides, in Plasma (PMID 30251767)
- Plant Oils inhibits the reaction [lead acetate results in decreased triglyceride homeostasis], in Plasma (PMID 30251767)
- Plant Oils inhibits the reaction [[lead acetate results in decreased triglyceride homeostasis] which results in increased abundance of Triglycerides], in Plasma (PMID 30251767)
- lead acetate results in increased urea cycle, in Serum (PMID 30980911)
- [lead acetate results in increased urea cycle] which results in increased abundance of Urea, in Serum (PMID 30980911)
- sodium bisulfide inhibits the reaction [[lead acetate results in increased urea cycle] which results in increased abundance of Urea], in Serum (PMID 30980911)
- sodium boranocarbonate inhibits the reaction [[lead acetate results in increased urea cycle] which results in increased abundance of Urea], in Serum (PMID 30980911)
- coenzyme Q10 inhibits the reaction [[lead acetate affects urea metabolic process] which results in increased abundance of Urea], in Serum (PMID 32116774)
- [lead acetate affects urea metabolic process] which results in increased abundance of Urea, in Serum (PMID 32116774)
- lead acetate inhibits the reaction [Phenylephrine results in increased vasoconstriction], in Aorta (PMID 32791093)
- [Losartan co-treated with NG-Nitroarginine Methyl Ester] inhibits the reaction [lead acetate inhibits the reaction [Phenylephrine results in increased vasoconstriction]], in Aorta (PMID 32791093)
- Losartan promotes the reaction [lead acetate inhibits the reaction [Phenylephrine results in increased vasoconstriction]], in Aorta (PMID 32791093)
- NG-Nitroarginine Methyl Ester inhibits the reaction [lead acetate inhibits the reaction [Phenylephrine results in increased vasoconstriction]], in Aorta (PMID 32791093)
- [PD 123319 co-treated with NG-Nitroarginine Methyl Ester] inhibits the reaction [lead acetate inhibits the reaction [Phenylephrine results in increased vasoconstriction]], in Aorta (PMID 32791093)
- PD 123319 inhibits the reaction [lead acetate inhibits the reaction [Phenylephrine results in increased vasoconstriction]], in Aorta (PMID 32791093)
- Wortmannin inhibits the reaction [lead acetate inhibits the reaction [Phenylephrine results in increased vasoconstriction]], in Aorta (PMID 32791093)
- lead acetate inhibits the reaction [Acetylcholine results in increased vasodilation], in Mesenteric Arteries (PMID 23760256)
- lead acetate inhibits the reaction [Dobutamine results in increased vasodilation], in Mesenteric Arteries (PMID 23760256)
- [lead acetate results in increased abundance of Lead] which affects zinc ion homeostasis, in Brain (PMID 35398025)
- [[lead acetate results in increased abundance of Lead] which affects zinc ion homeostasis] which results in increased abundance of Zinc, in Brain (PMID 35398025)
- lead acetate results in increased zinc ion transmembrane transport, in Choroid Plexus, Epithelial Cells, Cell Line, Transformed (PMID 24311739)
- [lead acetate results in increased zinc ion transmembrane transport] which results in increased export of Zinc, in Choroid Plexus, Epithelial Cells, Cell Line, Transformed (PMID 24311739)
